# Signaling by Killer Cell Lectin Like Receptor K1
Organism: Homo sapiens
Source: CellPhoneDB v5

Ligand -> receptor pairs (+ joins subunits):
- RAET1L -> KLRK1+HCST (ligand-receptor)
- RAET1G -> KLRK1+HCST (ligand-receptor; PMID 24223577)
- RAET1E -> KLRK1+HCST (ligand-receptor; PMID 24223577)
- ULBP3 -> KLRK1+HCST (ligand-receptor; PMID 24223577)
- ULBP2 -> KLRK1+HCST (ligand-receptor; PMID 24223577)
- ULBP1 -> KLRK1+HCST (ligand-receptor; PMID 24223577)

Ligand-side genes: RAET1E (Retinoic acid early transcript 1E); RAET1G (UL-16 binding protein 5); RAET1L (UL16-binding protein 6); ULBP1 (UL16-binding protein 1); ULBP2 (UL16-binding protein 2); ULBP3 (UL16-binding protein 3)
Receptor genes: HCST (Hematopoietic cell signal transducer); KLRK1 (NKG2-D type II integral membrane protein)